Organism: Homo sapiens
Location: Cytoplasm; Cell junction; Cell junction; synapse; synapse; postsynaptic cell membrane; postsynaptic density
General function: Cell cycle control, cell division, chromosome partitioning
Specific function: Postsynaptic density scaffolding protein. Binds and cross-links cytoplasmic regions of GRM1, GRM5, ITPR1, DNM3, RYR1, RYR2, SHANK1 and SHANK3. By physically linking GRM1 and GRM5 with ER-associated ITPR1 receptors, it aids the coupling of surface receptors to intracellular calcium release. May also couple GRM1 to PI3 kinase through its interaction with AGAP2. Isoforms can be differently regulated and may play an important role in maintaining the plasticity at glutamatergic synapses
Domains: WH1 (PF00568)

Associated metabolites:
Calcium

References:
PMID 15489334, PMID 9808458, PMID 10653696, PMID 9808459

Protein: Homer protein homolog 2 (gene HOMER2, UniProt Q9NSB8, HMDBP02249, locus 15q24.3); also called Cupidin, Homer-2